Organism: Escherichia coli O6:H1 (strain CFT073 / ATCC 700928 / UPEC)

Sub-pathway: glutathione from L-cysteine and L-glutamate
Step 1 of 2: Glutamate--cysteine ligase, gene gshA (c3245), UniProt P0A6X0, EC 6.3.2.2
  L-cysteine + L-glutamate + ATP = gamma-L-glutamyl-L-cysteine + ADP + phosphate + H(+) [RHEA:13285]
Step 2 of 2: Glutathione synthetase, gene gshB (c3533), UniProt Q8FE30, EC 6.3.2.3
  gamma-L-glutamyl-L-cysteine + glycine + ATP = glutathione + ADP + phosphate + H(+) [RHEA:13557]
  Cofactors: Mg(2+), Mn(2+)
  Evidence for the pathway: by sequence model

Pathway: glutathione biosynthesis (sulfur metabolism) in Escherichia coli O6:H1 (strain CFT073 / ATCC 700928 / UPEC).
